Ercc1: innate immunity interactions
Curated in InnateDB. Organism: Mus musculus.

- Stat4 interacts with Ercc1 (transcriptional regulation; Ercc1 dna). chromatin immunoprecipitation array, CD4-positive helper T cell, PMID 19710469